fumarate--(S)-2,3-diaminopropanoate ligase
Rhea reaction RHEA:44340

Enzyme classification: EC 6.3.2.46, fumarate--(S)-2,3-diaminopropanoate ligase
Equation: (S)-2,3-diaminopropanoate + fumarate + ATP = N(3)-fumaroyl-(S)-2,3-diaminopropanoate + AMP + diphosphate
Participants:
- (S)-2,3-diaminopropanoate [3-amino-L-alanine zwitterion]: CHEBI:57721; formula C3H8N2O2, charge 0; SMILES N[C@@H](C[NH3+])C(=O)[O-]
- fumarate [fumarate(2−)]: CHEBI:29806; formula C4H2O4, charge -2; SMILES O=C([O-])/C=C/C(=O)[O-]
- ATP [ATP(4−)]: CHEBI:30616; formula C10H12N5O13P3, charge -4; SMILES Nc1ncnc2c1ncn2[C@@H]1O[C@H](COP(=O)([O-])OP(=O)([O-])OP(=O)([O-])[O-])[C@@H](O)[C@H]1O
- N(3)-fumaroyl-(S)-2,3-diaminopropanoate [N3-fumaroyl-(S)-2,3-diaminopropanoate]: CHEBI:84330; formula C7H9N2O5, charge -1; SMILES [NH3+][C@@H](CNC(=O)/C=C/C(=O)[O-])C(=O)[O-]
- AMP [adenosine 5'-monophosphate(2−)]: CHEBI:456215; formula C10H12N5O7P, charge -2; SMILES Nc1ncnc2c1ncn2[C@@H]1O[C@H](COP(=O)([O-])[O-])[C@@H](O)[C@H]1O
- diphosphate [diphosphate(3−)]: CHEBI:33019; formula HO7P2, charge -3; SMILES O=P([O-])([O-])OP(=O)([O-])O
Reaction SMILES (left to right): N[C@@H](C[NH3+])C(=O)[O-].O=C([O-])/C=C/C(=O)[O-].NC1=NC=NC2=C1N=CN2[C@@H]1O[C@H](COP(=O)([O-])OP(=O)([O-])OP(=O)([O-])[O-])[C@@H](O)[C@H]1O>>[NH3+][C@@H](CNC(=O)/C=C/C(=O)[O-])C(=O)[O-].NC1=NC=NC2=C1N=CN2[C@@H]1O[C@H](COP(=O)([O-])[O-])[C@@H](O)[C@H]1O.O=P([O-])([O-])OP(=O)([O-])O
Status: approved, chemically balanced.
Cross-references: MetaCyc RXN-16290; KEGG R10940

Enzymes curated in Swiss-Prot (1 proteins, 1 organisms):
- Enterobacter agglomerans (Erwinia herbicola) (Pantoea agglomerans): ddaG, Fumarate--(S)-2,3-diaminopropanoate ligase (E2JA32; experimental; PMID:19807062)

Literature: PMID:19352016
